kokusaginine
Homo sapiens, Comparative Toxicogenomics Database, MeSH C550311

Interactions in context:
- kokusaginine binds to and results in decreased activity of ACHE protein (PMID 33916300)
- kokusaginine binds to and results in decreased activity of BCHE protein (PMID 33916300)
